(11R)-hydroxy-(5Z,8Z,12E,14Z)-eicosatetraenoate + NAD(+) = 11-oxo-(5Z,8Z,12E,14Z)-eicosatetraenoate + NADH + H(+)
Rhea reaction RHEA:48640

Left side:
- (11R)-hydroxy-(5Z,8Z,12E,14Z)-eicosatetraenoate [11(R)-HETE(1−)]: CHEBI:78836; formula C20H31O3, charge -1; SMILES CCCCC/C=C\C=C\[C@H](O)C/C=C\C/C=C\CCCC(=O)[O-]
- NAD(+) [NAD(1−)]: CHEBI:57540; formula C21H26N7O14P2, charge -1; SMILES NC(=O)c1ccc[n+]([C@@H]2O[C@H](COP(=O)([O-])OP(=O)([O-])OC[C@H]3O[C@@H](n4cnc5c(N)ncnc54)[C@H](O)[C@@H]3O)[C@@H](O)[C@H]2O)c1
Right side:
- 11-oxo-(5Z,8Z,12E,14Z)-eicosatetraenoate [11-oxo-ETE(1−)]: CHEBI:90697; formula C20H29O3, charge -1; SMILES CCCCC/C=C\C=C\C(=O)C/C=C\C/C=C\CCCC(=O)[O-]
- NADH [NADH(2−)]: CHEBI:57945; formula C21H27N7O14P2, charge -2; SMILES NC(=O)C1=CN([C@@H]2O[C@H](COP(=O)([O-])OP(=O)([O-])OC[C@H]3O[C@@H](n4cnc5c(N)ncnc54)[C@H](O)[C@@H]3O)[C@@H](O)[C@H]2O)C=CC1
- H(+) [hydron]: CHEBI:15378; formula H, charge 1; SMILES [H+]
Reaction SMILES (left to right): CCCCC/C=C\C=C\[C@H](O)C/C=C\C/C=C\CCCC(=O)[O-].NC(=O)C1=CC=C[N+]([C@@H]2O[C@H](COP(=O)([O-])OP(=O)([O-])OC[C@H]3O[C@@H](N4C=NC5=C4N=CN=C5N)[C@H](O)[C@@H]3O)[C@@H](O)[C@H]2O)=C1>>CCCCC/C=C\C=C\C(=O)C/C=C\C/C=C\CCCC(=O)[O-].NC(=O)C1=CN([C@@H]2O[C@H](COP(=O)([O-])OP(=O)([O-])OC[C@H]3O[C@@H](N4C=NC5=C4N=CN=C5N)[C@H](O)[C@@H]3O)[C@@H](O)[C@H]2O)C=CC1.[H+]
Status: approved, chemically balanced.

Enzymes curated in Swiss-Prot (6 proteins, 6 organisms):
- Homo sapiens (Human): HPGD, 15-hydroxyprostaglandin dehydrogenase [NAD(+)] (P15428; physiological direction left-to-right; experimental; PMID:21916491)
- Bos taurus (Bovine): HPGD, 15-hydroxyprostaglandin dehydrogenase [NAD(+)] (Q3T0C2; physiological direction left-to-right; by similarity)
- Cavia porcellus (Guinea pig): HPGD, 15-hydroxyprostaglandin dehydrogenase [NAD(+)] (P70684; physiological direction left-to-right; by similarity)
- Macaca fascicularis (Crab-eating macaque) (Cynomolgus monkey): HPGD, 15-hydroxyprostaglandin dehydrogenase [NAD(+)] (Q8MJY8; physiological direction left-to-right; by similarity)
- Mus musculus (Mouse): Hpgd, 15-hydroxyprostaglandin dehydrogenase [NAD(+)] (Q8VCC1; physiological direction left-to-right; by similarity)
- Rattus norvegicus (Rat): Hpgd, 15-hydroxyprostaglandin dehydrogenase [NAD(+)] (O08699; physiological direction left-to-right; by similarity)

Literature: PMID:21916491
